Pathway figure: Pyroptotic pathway in immune cells
Paper: Molecular mechanisms and functions of pyroptosis in inflammation and antitumor immunity. Junwei Hou, et al. Mol Cell. ;81(22):4579-4590. PMC8604761, F1
Possible Homo sapiens genes, matched automatically to the figure's text: GSDMD, RIPK1, TNF, IL1B, NLRP3

Caption: Canonically, pathogens drive inflammasome formation in macrophages to activate caspase-1 which subsequently cleaves GSDMD and promotes IL-1β/IL-18 maturation. GSDMD-N terminal domain oligomerizes and forms pores in cell membrane, leading to cell lysis and IL-1β/IL-18 release. However, gram-negative bacteria-derived lipopolysaccharide (LPS) is able to directly activate caspase-11 to cleave GSDMD and form GSDMD pores. Potassium efflux though GSDMD pores then triggers canonical inflammasome-induced pyroptotic pathway. Activated caspase-8 by TNFα signaling or Yersinia-derived YopJ-induced TAK1 inhibition has also been shown to cleave GSDMD to cause cell lysis, which could be negatively regulated by cFLIPL. GSDMD succination by fumarate prevents its cleavage by caspases, limiting its capacity of pyroptosis induction. Mg2+ blocks pyroptosis by inhibiting Ca2+ channel P2X7 which is required for GSDMD pore formation. Pyroptotic process could be reversed by ESCRT-III machinery-dependent plasma membrane repair.
